Organism: Homo sapiens

Regulation collected from pathway and interaction resources:
FOXP3 (Forkhead box protein P3) regulates transcription of [this gene product] [HTRIdb; PMID 20554955]
Binding partners, no direction known: CEP126 [HPRD, Lit-BM-17; PMID 16169070, 21900206]; CHD3 [HPRD, Lit-BM-17; PMID 16169070, 21900206]; LTO1 [BioGRID, HINT, HuRI; PMID 23318452]; VIM [HPRD, Lit-BM-17; PMID 16169070, 21900206]

Intercellular roles and location: intracellular

Target: YAE1
Identifier: Q9NRH1
Protein name: Protein YAE1 homolog